# hsa-miR-6755-3p

Organism: Homo sapiens
Source: miRTarBase
Content: experimentally tested microRNA to target interactions; genes are those of the organism named

Weak evidence from HITS-CLIP, PMID 19536157 (2):
PET117, SOCS6

Weak evidence from HITS-CLIP, PMID 23313552 (1):
CBFA2T3

Weak evidence from HITS-CLIP, PMID 23824327 (11):
- WDPCP (WD repeat containing planar cell polarity effector)
- BKGD (beta-keto-L-gulonate decarboxylase)
- BTLA (B and T lymphocyte associated)
- IKZF3 (IKAROS family zinc finger 3)
- CEP128 (centrosomal protein 128)
- CLEC4D (C-type lectin domain family 4 member D)
- WSCD2 (WSC domain sialate O sulfotransferase 2)
- BACE2 (beta-secretase 2)
- PURB (purine rich element binding protein B)
- DERL2 (derlin 2)
- SLC22A4 (solute carrier family 22 member 4)

Weak evidence from PAR-CLIP, PMID 20371350 (3):
RPS17 MSH6 HSP90AA1

Weak evidence from PAR-CLIP, PMID 21572407 (2):
- PDZD8 (PDZ domain containing 8)
- POGZ (pogo transposable element derived with ZNF domain)

Weak evidence from PAR-CLIP, PMID 22012620 (2):
- GTPBP10 (GTP binding protein 10)
- WNK1 (WNK lysine deficient protein kinase 1)

Weak evidence from PAR-CLIP, PMID 22100165 (1):
KIF1B

Weak evidence from PAR-CLIP, PMID 23446348 (6):
- ZNF264 (zinc finger protein 264)
- PRNP (prion protein (Kanno blood group))
- PLXDC2 (plexin domain containing 2)
- CD164 (CD164 molecule)
- PTMA (prothymosin alpha)
- RDX (radixin)

Weak evidence from PAR-CLIP, PMID 23592263 (1):
MAX

Weak evidence from PAR-CLIP, PMID 24398324 (2):
AGO2, SKIL

Weak evidence from PAR-CLIP, PMID 27292025 (2):
- AIDA (axin interactor, dorsalization associated)
- PMEPA1 (prostate transmembrane protein, androgen induced 1)
